MNXR171382: reaction in the MetaNetX namespace

Reaction: N-terminal glycyl-[protein] + hexadecanoyl-CoA = N-terminal N(6)-hexadecanoylglycyl-[protein] + CoA
Not balanced or not checked.

The same reaction in each source database:
- Rhea 59812: N-terminal glycyl-[protein] + hexadecanoyl-CoA = N-terminal N(6)-hexadecanoylglycyl-[protein] + CoA + H(+)
